Sterol Metabolism in an organism that the file does not name
Subsystem of Published model iPP668, a genome-scale metabolic model of an organism that the file does not name. It holds 17 reactions.
The model file names no subsystems; reactions are grouped by the subsystem or pathway that their identifiers have in BiGG, VMH, KEGG or MetaCyc, so a group may be only a fragment of its pathway.

- ergst + udpg => ergst3glc + h + udp in the cytoplasm. UDP glucoseergosterol glucosyltransferase (EC 2.4.1.173), no gene assigned.
- Ssq23epx => lanost in the cytoplasm. Lanosterol synthase (EC 5.4.99.7), no gene assigned.
- 2 h + lanost + 3 nadh + 3 o2 => 44mctr + for + 4 h2o + 3 nad in the cytoplasm. Cytochrome P450 lanosterol 14 alpha demethylase  NAD, no gene assigned.
- 44mctr + h + nadph => 44mzym + nadp in the cytoplasm. C 14 sterol reductase, no gene assigned.
- 44mzym + 3 h + 3 nadph + 3 o2 => 4mzym_int1 + 4 h2o + 3 nadp in the cytoplasm. C 4 sterol methyl oxidase  4 4 dimethylzymosterol, no gene assigned.
- 4mzym_int1 + nad => 4mzym_int2 + co2 + h + nadh in the cytoplasm. C 3 sterol dehydrogenase  4 methylzymosterol (EC 5.3.3.1), no gene assigned.
- 4mzym_int2 + h + nadph => 4mzym + nadp in the cytoplasm. C 3 sterol keto reductase  4 methylzymosterol (EC 1.1.1.270), no gene assigned.
- 4mzym + 3 h + 3 nadph + 3 o2 => 4 h2o + 3 nadp + zym_int1 in the cytoplasm. C 4 sterol methyl oxidase  4 methylzymosterol, no gene assigned.
- nad + zym_int1 => co2 + h + nadh + zym_int2 in the cytoplasm. C 3 sterol dehydrogenase  zymosterol (EC 5.3.3.1), no gene assigned.
- h + nadph + zym_int2 => nadp + zymst in the cytoplasm. C 3 sterol keto reductase  zymosterol, no gene assigned.
- amet + zymst => ahcys + fecost + h in the cytoplasm. S adenosyl methionine delta 24 sterol c methyltransferase (EC 2.1.1.41), no gene assigned.
- fecost => epist in the cytoplasm. C 8 sterol isomerase, no gene assigned.
- epist + h + nadph + o2 => ergtrol + 2 h2o + nadp in the cytoplasm. C 5 sterol desaturase, no gene assigned.
- ergtrol + h + nadph + o2 => ergtetrol + 2 h2o + nadp in the cytoplasm. C 22 sterol desaturase  NADP, no gene assigned.
- ergtrol + h + nadh + o2 => ergtetrol + 2 h2o + nad in the cytoplasm. C 22 sterol desaturase  NAD, no gene assigned.
- h + nadh + o2 + sql => Ssq23epx + h2o + nad in the endoplasmic reticulum. Squalene epoxidase  endoplasmic reticular  NAD, no gene assigned.
- 2 frdp + h + nadph => nadp + 2 ppi + sql in the cytoplasm. Squalene synthase (EC 2.5.1.21), no gene assigned.